dibromoacetic acid
Rattus norvegicus, Comparative Toxicogenomics Database, MeSH C088674

Dibromoacetic acid results in decreased expression of mRNA:
- Ces1d, Col1a2, Cyp17a1, Cyp1b1, Dpt, Fads1, Hao2, Hba-a2, Hbb-b1, Igfbp7, Insl3 (PMID 21046364)

Interactions in context:
- dibromoacetic acid inhibits the reaction [Estradiol binds to ESR1 protein] (PMID 10580743)
